FCER1G: pathway-derived functional interactions
Reactome functional interaction network. Organism: Homo sapiens.

- FCER1G acts on [activation, inhibition] PTPN11.
- FCER1G acts on [activation, same reaction] VAV1.
- FCER1G acts on [activation] CBL, CBLB, FER, GAB2, GRB2, HCLS1, ITK, LAT, LAT2, LCP2, NFATC2, PIK3CA, PIK3R1, PLA2G4A, PLCG1, PLD2, PTK2, SHC1, SOS1, SPHK1.
- FCER1G acts on and is acted on by [activation] KLRG1.
- FCER1G inhibits (-) [inhibition] FOS, JUN, RAF1.
- FCER1G inhibits (-) and is acted on by [activation, inhibition] HRAS, MAPK8.
- FCER1G is acted on by [activation, inhibition] BTK.
- FCER1G is acted on by [catalysis, same complex, shared input] FYN, LYN.
- FCER1G is functionally linked, without direction, to [same complex, same reaction] JAK2.
- FCER1G is functionally linked, without direction, to [same complex, shared input] DOK1, FCGR2B, GP6, IGHE, IGHV, IGHV1-2, IGHV1-46, IGHV1-69, IGHV2-5, IGHV2-70, IGHV3-11, IGHV3-13, IGHV3-23, IGHV3-30, IGHV3-33, IGHV3-48, IGHV3-53, IGHV3-7, IGHV3-9, IGHV4-34, IGHV4-39, IGHV4-59, IGHV7-81, IGKC, IGKV1-12, IGKV1-16, IGKV1-17, IGKV1-33, IGKV1-39, IGKV1-5, IGKV1D-12, IGKV1D-16, IGKV2-29, IGKV2-30, IGKV2D-28, IGKV2D-30, IGKV2D-40, IGKV3-11, IGKV3-15, IGKV3-20, IGKV3D-20, IGKV4-1, IGKV5-2, IGLC1, IGLC2, IGLC3, IGLC6, IGLC7, IGLV, IGLV1-40, IGLV1-44, IGLV1-47, IGLV1-51, IGLV2-11, IGLV2-14, IGLV2-23, IGLV2-8, IGLV3-1, IGLV3-19, IGLV3-21, IGLV3-25, IGLV3-27, IGLV6-57, IGLV7-43, INPP5D, PLCG2, RASA1, SYK, V1-11, V1-13, V1-16, V1-20, V1-3, V1-5, V1-7, V1-9, V2-11, V2-15, V2-17, V2-19, V2-8, V3-2, V3-3, V3-4, V4-1, V4-2, V4-6, V5-1, V5-4, V5-6, WIPF1.
- FCER1G is functionally linked, without direction, to [same complex] CLEC4C, CLEC4D, CLEC4E, CLEC6A, FCER1A, FCERI, MS4A2.
- FCER1G is inhibited by (-) [inhibition] MPIG6B, PTPN6.